Relations of Homo sapiens DIPK1B in Comparative Toxicogenomics Database, through Pathway Commons

DIPK1B is affected by 2,3,7,8-tetrachlorodibenzodioxine [PMID 20106945, 21632981, 22298810]; Aflatoxin B2 alpha [PMID 30157460]; Copper [PMID 20971185]; N(alpha)-methyl-L-tryptophan [PMID 31054353]; acrylamide [PMID 32763439]; aflatoxin B1 [PMID 22100608]; all-trans-retinoic acid [PMID 33167477]; aristolochic acid A [PMID 33212167]; benzo[a]pyrene [PMID 27901495, 30157460, 32234424]; bisphenol F [PMID 31601247]; cisplatin [PMID 27392435]; cobalt dichloride [PMID 19320972]; diazinon [PMID 22964155]; doxorubicin [PMID 29803840]; fulvestrant [PMID 31601247]; menadione [PMID 20044591]; methotrexate [PMID 24449571]; nickel atom [PMID 25583101]; paracetamol [PMID 29067470]; pentanal [PMID 26079696]; pesticide [PMID 30248838]; propanal [PMID 26079696]; sodium arsenite [PMID 29301061]; tris(2-butoxyethyl) phosphate [PMID 29024780]; urethane [PMID 28818685].